EC 2.4.1.4: amylosucrase (BRENDA) (part 4 of 6)
Reaction: sucrose + [(1->4)-alpha-D-glucosyl]n = D-fructose + [(1->4)-alpha-D-glucosyl]n+1

Protein in Deinococcus radiodurans: studied in [Pizzut-Serin 2005, Emond 2008b, Skov 2013]; DR_0933 (Q9RVT9) [Tian 2018, Seo 2020]
Reaction and mechanism in Deinococcus radiodurans: sucrose + [(1->4)-alpha-D-glucosyl]n = D-fructose + [(1->4)-alpha-D-glucosyl]n+1 (the elongation mechanism involves enzyme conformational changes to allow the entry of sucrose to the active site) [Skov 2013]
Natural substrates and products in Deinococcus radiodurans: sucrose + [(1->4)-alpha-D-glucosyl]n -> D-fructose + [(1->4)-alpha-D-glucosyl]n+1 (amylosucrases catalyze the formation of an alpha-1,4-glucosidic linkage by transferring a glucosyl unit from sucrose onto an acceptor alpha-1,4-glucan) [Skov 2013]
Substrates and products in Deinococcus radiodurans: sucrose -> glucose + maltose + maltotriose + soluble maltooligosaccharides + trehalulose + turanose + insoluble glucan (product: 9.6% glucose + 9.3% maltose + 11.0% maltotriose + 28.8% soluble maltooligosaccharides + 18.4% trehalulose + 15.1% turanose + 7.8% insoluble glucan) [Pizzut-Serin 2005]; sucrose + glycogen -> ? [Pizzut-Serin 2005]; amylosucrase is a transglucosidase that catalyzes amylose-like polymer synthesis from sucrose substrate [Emond 2008b]; n sucrose -> [(1->4)-alpha-D-glucosyl]n + n fructose (56.9% polymerization products, additionally ASase catalyzes reactions with 33.5% isomerization products and 9.6% hydrolysis products) [Tian 2018]
KM in Deinococcus radiodurans: 10 mM for sucrose (at concentrations below 41 mM) [Pizzut-Serin 2005]
Function in Deinococcus radiodurans: ligand binding causes extensive changes in active-site topology [Skov 2013]
Variants in Deinococcus radiodurans: A170V/Q353L (random mutagenesis, the mutant shows 3.5fold increased thermostabilty at 50°C compared to the wild-type enzyme) [Emond 2008b]; random mutagenesis and screening for enzyme variants with increased thermostability, molecular dynamics simulations, overview [Emond 2008b]; P351S (random mutagenesis, the mutant shows 8fold increased thermostabilty at 50°C compared to the wild-type enzyme) [Emond 2008b]; R20C/A451T (random mutagenesis, the mutant shows 10fold increased thermostabilty at 50°C compared to the wild-type enzyme) [Emond 2008b]
Subunits in Deinococcus radiodurans: the putative enzyme interface is primarily mediated by two regions from domain N, residues Thr22, Leu25, Arg26, Arg29 and Tyr30 and residues Glu73, Leu76 and Leu77, which are involved in hydrophobic interactions with the corresponding residues from the second protomer [Skov 2013]; dimer [Tian 2018, Seo 2020]
pH optimum in Deinococcus radiodurans: 8 [Tian 2018, Seo 2020]
Temperature optimum in Deinococcus radiodurans: 36 °C (recombinant wild-type enzyme and mutant P351S) [Emond 2008b]; 40 °C (recombinant mutants A170V/Q353L and R20C/A451T) [Emond 2008b]; 50 °C [Tian 2018, Seo 2020]
Temperature range in Deinococcus radiodurans: 30-50 °C [Emond 2008b]
Thermal stability in Deinococcus radiodurans: 50 °C (half-life of the recombinant wild-type enzyme is 3 min, and of mutant R20C/A451T 32 min, of mutant A170V/Q353L 10 min, and of mutant P351S 24 min) [Emond 2008b]; 30 °C (half-life: 900 min) [Tian 2018]
Crystal structure in Deinococcus radiodurans: purified wild-type and mutant ligand-free enzyme, hanging drop vapour diffusion method, mixing of 0.0025 ml of 3.3 mg/ml protein in 50 mM HEPES, pH 7.0, 150 mM NaCl, 1 mM EDTA, and 1 mM DTT, with 0.0025 ml of reservoir solution containing 1 M sodium acetate, 0.1 M imidazole, 0.1 M LiCl, pH 6.5, 4°C, X-ray diffraction structure determination and analysis at 3.15 A resolution, modeling [Skov 2013]
Cloning in Deinococcus radiodurans: expression in Escherichia coli [Pizzut-Serin 2005]; expression of wild-type and mutant enzymes in Escherichia coli strain JM109 [Emond 2008b]; recombinant expression in Escherichia coli strain BL21 [Skov 2013]
Purification in Deinococcus radiodurans: recombinant enzyme from Escherichia coli strain BL21 to homogeneity using GST-affinity chromatography followed by dialysis and subsequent tag removal via PreScission protease and reverse affinity chromatography [Skov 2013]
Application in Deinococcus radiodurans: biotechnology (amylosucrase has great potential in the biotechnology and food industries, due to its multifunctional enzyme activities. It can synthesize alpha-1,4-glucans, like amylose, from sucrose as a sole substrate. It can also utilize various other molecules as acceptors. In addition, amylosucrase produces sucrose isomers such as turanose and trehalulose. It also efficiently synthesizes modified starch with increased ratios of slow digestive starch and resistant starch, and glucosylated functional compounds with increased water solubility and stability. It produces turnaose more efficiently than other carbohydrate-active enzymes. Amylose synthesized by amylosucrase forms microparticles and these can be utilized as biocompatible materials with various bio-applications, including drug delivery, chromatography, and bioanalytical sciences) [Seo 2020]; drug development (amylosucrase has great potential in the biotechnology and food industries, due to its multifunctional enzyme activities. It can synthesize alpha-1,4-glucans, like amylose, from sucrose as a sole substrate. It can also utilize various other molecules as acceptors. In addition, amylosucrase produces sucrose isomers such as turanose and trehalulose. It also efficiently synthesizes modified starch with increased ratios of slow digestive starch and resistant starch, and glucosylated functional compounds with increased water solubility and stability. It produces turnaose more efficiently than other carbohydrate-active enzymes. Amylose synthesized by amylosucrase forms microparticles and these can be utilized as biocompatible materials with various bio-applications, including drug delivery, chromatography, and bioanalytical sciences) [Seo 2020]; food industry (amylosucrase has great potential in the biotechnology and food industries, due to its multifunctional enzyme activities. It can synthesize alpha-1,4-glucans, like amylose, from sucrose as a sole substrate. It can also utilize various other molecules as acceptors. In addition, amylosucrase produces sucrose isomers such as turanose and trehalulose. It also efficiently synthesizes modified starch with increased ratios of slow digestive starch and resistant starch, and glucosylated functional compounds with increased water solubility and stability. It produces turnaose more efficiently than other carbohydrate-active enzymes. Amylose synthesized by amylosucrase forms microparticles and these can be utilized as biocompatible materials with various bio-applications, including drug delivery, chromatography, and bioanalytical sciences) [Seo 2020]
Application in Deinococcus radiodurans: synthesis (amylosucrase has great potential in the biotechnology and food industries, due to its multifunctional enzyme activities. It can synthesize alpha-1,4-glucans, like amylose, from sucrose as a sole substrate. It can also utilize various other molecules as acceptors. In addition, amylosucrase produces sucrose isomers such as turanose and trehalulose. It also efficiently synthesizes modified starch with increased ratios of slow digestive starch and resistant starch, and glucosylated functional compounds with increased water solubility and stability. It produces turnaose more efficiently than other carbohydrate-active enzymes. Amylose synthesized by amylosucrase forms microparticles and these can be utilized as biocompatible materials with various bio-applications, including drug delivery, chromatography, and bioanalytical sciences) [Seo 2020]
Names used in Deinococcus radiodurans: DRAS [Pizzut-Serin 2005, Skov 2013, Seo 2020]; ASASE [Tian 2018]

Protein in Neisseria subflava: studied in [MacKenzie 1978]; D3A730 [Tian 2018, Seo 2020, Park 2018]
Natural substrates and products in Neisseria subflava: sucrose + (1,4-alpha-D-glucosyl)n -> D-fructose + (1,4-alpha-D-glucosyl)n+1 (constitutive enzyme) [MacKenzie 1978]
Substrates and products in Neisseria subflava: sucrose + (1,4-alpha-D-glucosyl)n -> D-fructose + (1,4-alpha-D-glucosyl)n+1 (needs glucan from Neisseria sp. as primer molecule; product: highly branched) [MacKenzie 1978]; n sucrose -> [(1->4)-alpha-D-glucosyl]n + n fructose (additionally to polymerization, ASase catalyzes isomerization and hydrolysis reactions) [Tian 2018]; sucrose -> turanose + ? (the reaction pattern of the enzyme at a sucrose range of 0.1-1.0 M shows that at 0.7 M of sucrose, the production yield of insoluble linearx02alpha-(1,4)-glucans reaches 24% maximum, and any further increase in sucrose results in a slight decrease in yield. The production yield of turanose significantly increases from 16 to 29% by increasing sucrose from 0.1 to 1.0 M. The synthesized glucan has degrees of polymerization for 0.1, 0.4, 0.7,and 1.0 M sucrose, the degree of polymerization values are 77, 49, 39, and 31 respectively) [Park 2018]
Inhibitors (-) in Neisseria subflava: D-fructose (competitive inhibition) [MacKenzie 1978]
Ki in Neisseria subflava: 18 mM for D-fructose [MacKenzie 1978]
KM in Neisseria subflava: 22 mM for sucrose [MacKenzie 1978]; for sucrose (for initial sucrose concentration of less than 42.3 mM, Km is more than 18 times lower than that of over 42.3 mM of sucrose) [Park 2018]
Localisation in Neisseria subflava: soluble [MacKenzie 1978]
Molecular weight in Neisseria subflava: 72000 Da (SDS-PAGE) [Park 2018]
pH optimum in Neisseria subflava: 8 [Tian 2018, Seo 2020, Park 2018]
pH range in Neisseria subflava: 7.5-9 (the enzyme exhibits over 96% of its maximum activity at pH 7.5 to pH 9.0) [Park 2018]
Temperature optimum in Neisseria subflava: 45 °C [Tian 2018, Seo 2020, Park 2018]
Temperature range in Neisseria subflava: 35-50 °C (the enzyme exhibits over 80% of its maximum activity between 35°C to 50°C. The relative activity suddenly dropps to 2% at 55°C) [Park 2018]; 40-47 °C (40°C: about 95% of maximal activity, 47°C: about 98% of maximal activity) [Park 2018]
Thermal stability in Neisseria subflava: 40 °C (half-life: 23104 min) [Tian 2018]; 45 °C (half-life: 546 min) [Tian 2018]; 4 °C (half-life: 578 days) [Park 2018]; 40 °C (half-life: 385 h) [Park 2018]; 45 °C (half-life: 9 h) [Park 2018]; 50 °C (nearly inactivated within 30 min) [Park 2018]
Storage in Neisseria subflava: 4°C, after 60 days of storage, the enzyme is absolutely stable at and shows 94% activity [Park 2018]
Cloning in Neisseria subflava: expression in Eschetrichia coli [Park 2018]
Application in Neisseria subflava: biotechnology (amylosucrase has great potential in the biotechnology and food industries, due to its multifunctional enzyme activities. It can synthesize alpha-1,4-glucans, like amylose, from sucrose as a sole substrate. It can also utilize various other molecules as acceptors. In addition, amylosucrase produces sucrose isomers such as turanose and trehalulose. It also efficiently synthesizes modified starch with increased ratios of slow digestive starch and resistant starch, and glucosylated functional compounds with increased water solubility and stability. It produces turnaose more efficiently than other carbohydrate-active enzymes. Amylose synthesized by amylosucrase forms microparticles and these can be utilized as biocompatible materials with various bio-applications, including drug delivery, chromatography, and bioanalytical sciences) [Seo 2020]; drug development (amylosucrase has great potential in the biotechnology and food industries, due to its multifunctional enzyme activities. It can synthesize alpha-1,4-glucans, like amylose, from sucrose as a sole substrate. It can also utilize various other molecules as acceptors. In addition, amylosucrase produces sucrose isomers such as turanose and trehalulose. It also efficiently synthesizes modified starch with increased ratios of slow digestive starch and resistant starch, and glucosylated functional compounds with increased water solubility and stability. It produces turnaose more efficiently than other carbohydrate-active enzymes. Amylose synthesized by amylosucrase forms microparticles and these can be utilized as biocompatible materials with various bio-applications, including drug delivery, chromatography, and bioanalytical sciences) [Seo 2020]; food industry (amylosucrase has great potential in the biotechnology and food industries, due to its multifunctional enzyme activities. It can synthesize alpha-1,4-glucans, like amylose, from sucrose as a sole substrate. It can also utilize various other molecules as acceptors. In addition, amylosucrase produces sucrose isomers such as turanose and trehalulose. It also efficiently synthesizes modified starch with increased ratios of slow digestive starch and resistant starch, and glucosylated functional compounds with increased water solubility and stability. It produces turnaose more efficiently than other carbohydrate-active enzymes. Amylose synthesized by amylosucrase forms microparticles and these can be utilized as biocompatible materials with various bio-applications, including drug delivery, chromatography, and bioanalytical sciences) [Seo 2020]
Application in Neisseria subflava: synthesis (amylosucrase has great potential in the biotechnology and food industries, due to its multifunctional enzyme activities. It can synthesize alpha-1,4-glucans, like amylose, from sucrose as a sole substrate. It can also utilize various other molecules as acceptors. In addition, amylosucrase produces sucrose isomers such as turanose and trehalulose. It also efficiently synthesizes modified starch with increased ratios of slow digestive starch and resistant starch, and glucosylated functional compounds with increased water solubility and stability. It produces turnaose more efficiently than other carbohydrate-active enzymes. Amylose synthesized by amylosucrase forms microparticles and these can be utilized as biocompatible materials with various bio-applications, including drug delivery, chromatography, and bioanalytical sciences) [Seo 2020]; food industry (the enzyme be a promising candidate for food industrial production of linear alpha-(1,4)-glucans and turanose as a next generation sweetener) [Park 2018]
Names used in Neisseria subflava: ASASE [Tian 2018]; NsAS [Seo 2020]

Protein in Deinococcus radiopugnans: gene drpas [Kim 2014b]; studied in [Tian 2018]; A0A4P8XUU6 [Seo 2020]
Natural substrates and products in Deinococcus radiopugnans: amylosucrase is a versatile enzyme that carries out 3 different catalytic reactions: 1. hydrolysis of sucrose to release a glucose molecule and a fructose molecule, 2. synthesis of glucose polymers from liberated glucose molecules, and 3. production of the sucrose isomers turanose and isomaltulose through an isomerization reaction. In addition, the enzyme can attach glucose molecules to an atypical substrate, thereby generating unnatural glucan-conjugates. The enzyme produces glucose, fructose, soluble maltooligosaccharide, insoluble glucan, and sucrose isomers (turanose and trehalulose) using only sucrose as a substrate [Kim 2014b]
Substrates and products in Deinococcus radiopugnans: the enzyme does not require a nucleotide-activated sugar as a glucosyl-donor [Kim 2014b]; n sucrose -> [(1->4)-alpha-D-glucosyl]n + n fructose (82.7% polymerization products, additionally ASase catalyzes reactions with 11.5% isomerization products and 5.8% hydrolysis products) [Tian 2018]
Function in Deinococcus radiopugnans: evolution (the enzyme is a glucosyltransferase of the glycoside hydrolase 13 family, that does not require a nucleotide-activated sugar as a glucosyl-donor) [Kim 2014b]; loops 3, 4, and 7 of AS form an active-site pocket and play an important role in transglycosylation activity [Kim 2014b]
Subunits in Deinococcus radiopugnans: dimer (2 * 72000, recombinant His-tagged enzyme, SDS-PAGE, 2 * 72822, sequence calculation) [Kim 2014b]; dimer [Tian 2018, Seo 2020]
Molecular weight in Deinococcus radiopugnans: 72000 Da (2 * 72000, recombinant His-tagged enzyme, SDS-PAGE, 2 * 72822, sequence calculation) [Kim 2014b]; 72822 Da (2 * 72000, recombinant His-tagged enzyme, SDS-PAGE, 2 * 72822, sequence calculation) [Kim 2014b]; 152100 Da (recombinant His-tagged enzyme, gel filtration) [Kim 2014b]
pH optimum in Deinococcus radiopugnans: 8 (recombinant His-tagged enzyme) [Kim 2014b]; 8 [Tian 2018, Seo 2020]
Temperature optimum in Deinococcus radiopugnans: 40-45 °C (recombinant His-tagged enzyme) [Kim 2014b]; 40-45 °C [Tian 2018]; 40 °C [Seo 2020]
Temperature range in Deinococcus radiopugnans: 25-50 °C (activity range, profile overview) [Kim 2014b]
pI in Deinococcus radiopugnans: 5.3 (sequence calculation) [Kim 2014b]
Thermal stability in Deinococcus radiopugnans: 40-50 °C (half-life of the enzyme is 421.4 h at 40°C and 3.3 h at 45°C, the thermostability of DRpAS dramatically decreases at 50°C, Tm value is 50.7°C and the half-life of the enzyme is 7.2 min at 50°C) [Kim 2014b]; 40 °C (half-life: 25260 min) [Tian 2018]; 45 °C (half-life: 198 min) [Tian 2018]; 50.7 °C (Tm-value) [Tian 2018, Seo 2020]
Cloning in Deinococcus radiopugnans: gene drpas, DNA and amino acid sequence determination and analysis, sequence comparisons and phylogenetic analysis, recombinant expression of the His-tagged enzyme in Escherichia coli [Kim 2014b]
Purification in Deinococcus radiopugnans: recombinant the His-tagged enzyme from Escherichia coli by nickel affinity chromatography [Kim 2014b]
Application in Deinococcus radiopugnans: biotechnology (amylosucrase has great potential in the biotechnology and food industries, due to its multifunctional enzyme activities. It can synthesize alpha-1,4-glucans, like amylose, from sucrose as a sole substrate. It can also utilize various other molecules as acceptors. In addition, amylosucrase produces sucrose isomers such as turanose and trehalulose. It also efficiently synthesizes modified starch with increased ratios of slow digestive starch and resistant starch, and glucosylated functional compounds with increased water solubility and stability. It produces turnaose more efficiently than other carbohydrate-active enzymes. Amylose synthesized by amylosucrase forms microparticles and these can be utilized as biocompatible materials with various bio-applications, including drug delivery, chromatography, and bioanalytical sciences) [Seo 2020]; drug development (amylosucrase has great potential in the biotechnology and food industries, due to its multifunctional enzyme activities. It can synthesize alpha-1,4-glucans, like amylose, from sucrose as a sole substrate. It can also utilize various other molecules as acceptors. In addition, amylosucrase produces sucrose isomers such as turanose and trehalulose. It also efficiently synthesizes modified starch with increased ratios of slow digestive starch and resistant starch, and glucosylated functional compounds with increased water solubility and stability. It produces turnaose more efficiently than other carbohydrate-active enzymes. Amylose synthesized by amylosucrase forms microparticles and these can be utilized as biocompatible materials with various bio-applications, including drug delivery, chromatography, and bioanalytical sciences) [Seo 2020]; food industry (amylosucrase has great potential in the biotechnology and food industries, due to its multifunctional enzyme activities. It can synthesize alpha-1,4-glucans, like amylose, from sucrose as a sole substrate. It can also utilize various other molecules as acceptors. In addition, amylosucrase produces sucrose isomers such as turanose and trehalulose. It also efficiently synthesizes modified starch with increased ratios of slow digestive starch and resistant starch, and glucosylated functional compounds with increased water solubility and stability. It produces turnaose more efficiently than other carbohydrate-active enzymes. Amylose synthesized by amylosucrase forms microparticles and these can be utilized as biocompatible materials with various bio-applications, including drug delivery, chromatography, and bioanalytical sciences) [Seo 2020]
Application in Deinococcus radiopugnans: synthesis (amylosucrase has great potential in the biotechnology and food industries, due to its multifunctional enzyme activities. It can synthesize alpha-1,4-glucans, like amylose, from sucrose as a sole substrate. It can also utilize various other molecules as acceptors. In addition, amylosucrase produces sucrose isomers such as turanose and trehalulose. It also efficiently synthesizes modified starch with increased ratios of slow digestive starch and resistant starch, and glucosylated functional compounds with increased water solubility and stability. It produces turnaose more efficiently than other carbohydrate-active enzymes. Amylose synthesized by amylosucrase forms microparticles and these can be utilized as biocompatible materials with various bio-applications, including drug delivery, chromatography, and bioanalytical sciences) [Seo 2020]
Names used in Deinococcus radiopugnans: DRpAS [Kim 2014b, Seo 2020]; ASASE [Tian 2018]

Protein in Pseudarthrobacter chlorophenolicus: gene acas encoding an amylosucrase [Seo 2012b]; studied in [Liu 2013]; Achl_3605 (B8H6N5) [Tian 2018, Seo 2020]
Natural substrates and products in Pseudarthrobacter chlorophenolicus: sucrose + [(1->4)-alpha-D-glucosyl]n -> D-fructose + [(1->4)-alpha-D-glucosyl]n+1 [Liu 2013]
Substrates and products in Pseudarthrobacter chlorophenolicus: in presence of an activator polymer , in vitro, the enzyme is capable to caalyze the synthesis of an amylose-like polysaccharide composed of only alpha-1,4-linkages using sucrose as the only energy source [Liu 2013]; n sucrose -> [(1->4)-alpha-D-glucosyl]n + n fructose (78.4% polymerization products, additionally ASase catalyzes reactions with 19.7% isomerization products and 1.9% hydrolysis products) [Tian 2018]
Function in Pseudarthrobacter chlorophenolicus: evolution (amylosucrase belongs to the glycoside hydrolase family 13, GH 13) [Seo 2012b]; evolution (the enzyme belongs to the glycoside hydrolase family GH13) [Liu 2013]
Subunits in Pseudarthrobacter chlorophenolicus: monomer (1 * 72000, SDS-PAGE, 1 * 71705, sequence calculation) [Seo 2012b]; structure homology modeling based on the crystal structures of Neisseria poylsaccharea and Deinococcus geothermalis, structural differences and dynamics. The enzyme from Arthrobacter chlorophenolicus can be divided into two regions of different moving directions, predicted unfolding pathway, overview [Liu 2013]; monomer [Tian 2018, Seo 2020]
Molecular weight in Pseudarthrobacter chlorophenolicus: 71705 Da (1 * 72000, SDS-PAGE, 1 * 71705, sequence calculation) [Seo 2012b]; 72000 Da (gel filtration) [Seo 2012b]
pH optimum in Pseudarthrobacter chlorophenolicus: 8 [Seo 2012b, Tian 2018, Seo 2020]
pH range in Pseudarthrobacter chlorophenolicus: 7-9 (high activity range) [Seo 2012b]
Temperature optimum in Pseudarthrobacter chlorophenolicus: 45 °C [Seo 2012b, Seo 2020]
Temperature range in Pseudarthrobacter chlorophenolicus: 30-50 °C (active at) [Seo 2012b]
Thermal stability in Pseudarthrobacter chlorophenolicus: 40 °C (the purified recombinant His-tagged ACAS is stable up to 40°C, but rapid loss of activity above, half-life is 1.74 h) [Seo 2012b]; 40 °C (half-life: 104 min) [Tian 2018]; 42.6 °C (Tm-value) [Tian 2018, Seo 2020]; 45 °C (half-life: 3 min) [Tian 2018]
Stability in Pseudarthrobacter chlorophenolicus: the enzyme is quite instable [Liu 2013]
Cloning in Pseudarthrobacter chlorophenolicus: gene acas, locus CP001341, DNA and amino acid sequence determination and analysis, expression of C-terminally His6-tagged enzyme [Seo 2012b]
Purification in Pseudarthrobacter chlorophenolicus: recombinant C-terminally His6-tagged enzyme by nickel affinity chromatography [Seo 2012b]
Application in Pseudarthrobacter chlorophenolicus: biotechnology (amylosucrase has great potential in the biotechnology and food industries, due to its multifunctional enzyme activities. It can synthesize alpha-1,4-glucans, like amylose, from sucrose as a sole substrate. It can also utilize various other molecules as acceptors. In addition, amylosucrase produces sucrose isomers such as turanose and trehalulose. It also efficiently synthesizes modified starch with increased ratios of slow digestive starch and resistant starch, and glucosylated functional compounds with increased water solubility and stability. It produces turnaose more efficiently than other carbohydrate-active enzymes. Amylose synthesized by amylosucrase forms microparticles and these can be utilized as biocompatible materials with various bio-applications, including drug delivery, chromatography, and bioanalytical sciences) [Seo 2020]; drug development (amylosucrase has great potential in the biotechnology and food industries, due to its multifunctional enzyme activities. It can synthesize alpha-1,4-glucans, like amylose, from sucrose as a sole substrate. It can also utilize various other molecules as acceptors. In addition, amylosucrase produces sucrose isomers such as turanose and trehalulose. It also efficiently synthesizes modified starch with increased ratios of slow digestive starch and resistant starch, and glucosylated functional compounds with increased water solubility and stability. It produces turnaose more efficiently than other carbohydrate-active enzymes. Amylose synthesized by amylosucrase forms microparticles and these can be utilized as biocompatible materials with various bio-applications, including drug delivery, chromatography, and bioanalytical sciences) [Seo 2020]; food industry (amylosucrase has great potential in the biotechnology and food industries, due to its multifunctional enzyme activities. It can synthesize alpha-1,4-glucans, like amylose, from sucrose as a sole substrate. It can also utilize various other molecules as acceptors. In addition, amylosucrase produces sucrose isomers such as turanose and trehalulose. It also efficiently synthesizes modified starch with increased ratios of slow digestive starch and resistant starch, and glucosylated functional compounds with increased water solubility and stability. It produces turnaose more efficiently than other carbohydrate-active enzymes. Amylose synthesized by amylosucrase forms microparticles and these can be utilized as biocompatible materials with various bio-applications, including drug delivery, chromatography, and bioanalytical sciences) [Seo 2020]
Application in Pseudarthrobacter chlorophenolicus: synthesis (amylosucrase has great potential in the biotechnology and food industries, due to its multifunctional enzyme activities. It can synthesize alpha-1,4-glucans, like amylose, from sucrose as a sole substrate. It can also utilize various other molecules as acceptors. In addition, amylosucrase produces sucrose isomers such as turanose and trehalulose. It also efficiently synthesizes modified starch with increased ratios of slow digestive starch and resistant starch, and glucosylated functional compounds with increased water solubility and stability. It produces turnaose more efficiently than other carbohydrate-active enzymes. Amylose synthesized by amylosucrase forms microparticles and these can be utilized as biocompatible materials with various bio-applications, including drug delivery, chromatography, and bioanalytical sciences) [Seo 2020]
Names used in Pseudarthrobacter chlorophenolicus: ACAS [Seo 2012b, Liu 2013, Seo 2020]; ASASE [Seo 2012b, Tian 2018]

Protein in Methylobacillus flagellatus: gene mfas [Jeong 2014]; Mfla_2611 (Q1GY12) [Tian 2018, Seo 2020]
Substrates and products in Methylobacillus flagellatus: the purified recombinant enzyme displays a typical amylosucrase activity by the demonstration of multiple activities of hydrolysis, isomerization, and polymerization. The enzyme also shows sucrose hydrolysis activity [Jeong 2014]; sucrose + glycerol -> (2S)-1-O-alpha-D-glucosyl-glycerol + (2R)-1-O-alpha-D-glucosyl-glycerol + 2-O-alpha-D-glucosyl-glycerol (glycerol is transglycosylated by the intermolecular transglycosylation activity of MFAS. The two major products are determined to be (2S)-1-O-alpha-D-glucosyl-glycerol or (2R)-1-O-alpha-D-glucosyl-glycerol, and 2-O-alpha-D-glucosyl-glycerol, in which a glucose molecule is linked to glycerol via an alpha-glycosidic linkage, NMR identification) [Jeong 2014]; sucrose + [(1->4)-alpha-D-glucosyl]n -> D-fructose + [(1->4)-alpha-D-glucosyl]n+1 (the enzyme shows polymerization activity using sucrose as a sole substrate) [Jeong 2014]; n sucrose -> [(1->4)-alpha-D-glucosyl]n + n fructose (75.5% polymerization products, additionally ASase catalyzes reactions with 15.0% isomerization products and 9.5% hydrolysis products) [Tian 2018]; sucrose + glycerol -> D-fructose + (2R/S)-1-O-alpha-D-glucosyl-glycerol [Seo 2020]; sucrose + glycerol -> D-fructose + 2-O-alpha-D-glucosyl-glycerol [Seo 2020]
Function in Methylobacillus flagellatus: evolution (the putative MFAS protein shares not only catalytic residues, but also five consensus regions (CR I-V), with other ASases, although the overall protein shows a low level of amino acid sequence homology when compared with known ASases (ACAS, AMAS, DGAS, DRAS, and NPAS), overview) [Jeong 2014]
Subunits in Methylobacillus flagellatus: dimer [Tian 2018, Seo 2020]
Molecular weight in Methylobacillus flagellatus: 74560 Da (sequence calculation) [Jeong 2014]
pH optimum in Methylobacillus flagellatus: 8.5 (assay at) [Jeong 2014]; 8.5 [Tian 2018, Seo 2020]
pH range in Methylobacillus flagellatus: 5.5-9.5 (activity range, profile overview) [Jeong 2014]
Temperature optimum in Methylobacillus flagellatus: 45 °C (assay at) [Jeong 2014]; 45 °C [Tian 2018, Seo 2020]
Temperature range in Methylobacillus flagellatus: 30-55 °C (activity range, profile overview) [Jeong 2014]
Thermal stability in Methylobacillus flagellatus: 50 °C (half-life of 19.3 min) [Jeong 2014]; 50 °C (half-life: 20 min) [Tian 2018]; 50.6 °C (Tm-value) [Tian 2018, Seo 2020]; 55 °C (half-life: 4 min) [Tian 2018]
Cloning in Methylobacillus flagellatus: gene mfas, DNA and amino acid sequence determination and analysis, recombinant expression of His-tagged enzyme in Escherichia coli strain BL21(DE3) [Jeong 2014]
Purification in Methylobacillus flagellatus: recombinant His-tagged enzyme from Escherichia coli strain BL21(DE3) by nickel affinity chromatography and dialysis [Jeong 2014]
Application in Methylobacillus flagellatus: biotechnology (amylosucrase has great potential in the biotechnology and food industries, due to its multifunctional enzyme activities. It can synthesize alpha-1,4-glucans, like amylose, from sucrose as a sole substrate. It can also utilize various other molecules as acceptors. In addition, amylosucrase produces sucrose isomers such as turanose and trehalulose. It also efficiently synthesizes modified starch with increased ratios of slow digestive starch and resistant starch, and glucosylated functional compounds with increased water solubility and stability. It produces turnaose more efficiently than other carbohydrate-active enzymes. Amylose synthesized by amylosucrase forms microparticles and these can be utilized as biocompatible materials with various bio-applications, including drug delivery, chromatography, and bioanalytical sciences) [Seo 2020]; drug development (amylosucrase has great potential in the biotechnology and food industries, due to its multifunctional enzyme activities. It can synthesize alpha-1,4-glucans, like amylose, from sucrose as a sole substrate. It can also utilize various other molecules as acceptors. In addition, amylosucrase produces sucrose isomers such as turanose and trehalulose. It also efficiently synthesizes modified starch with increased ratios of slow digestive starch and resistant starch, and glucosylated functional compounds with increased water solubility and stability. It produces turnaose more efficiently than other carbohydrate-active enzymes. Amylose synthesized by amylosucrase forms microparticles and these can be utilized as biocompatible materials with various bio-applications, including drug delivery, chromatography, and bioanalytical sciences) [Seo 2020]; food industry (amylosucrase has great potential in the biotechnology and food industries, due to its multifunctional enzyme activities. It can synthesize alpha-1,4-glucans, like amylose, from sucrose as a sole substrate. It can also utilize various other molecules as acceptors. In addition, amylosucrase produces sucrose isomers such as turanose and trehalulose. It also efficiently synthesizes modified starch with increased ratios of slow digestive starch and resistant starch, and glucosylated functional compounds with increased water solubility and stability. It produces turnaose more efficiently than other carbohydrate-active enzymes. Amylose synthesized by amylosucrase forms microparticles and these can be utilized as biocompatible materials with various bio-applications, including drug delivery, chromatography, and bioanalytical sciences) [Seo 2020]
Application in Methylobacillus flagellatus: synthesis (amylosucrase has great potential in the biotechnology and food industries, due to its multifunctional enzyme activities. It can synthesize alpha-1,4-glucans, like amylose, from sucrose as a sole substrate. It can also utilize various other molecules as acceptors. In addition, amylosucrase produces sucrose isomers such as turanose and trehalulose. It also efficiently synthesizes modified starch with increased ratios of slow digestive starch and resistant starch, and glucosylated functional compounds with increased water solubility and stability. It produces turnaose more efficiently than other carbohydrate-active enzymes. Amylose synthesized by amylosucrase forms microparticles and these can be utilized as biocompatible materials with various bio-applications, including drug delivery, chromatography, and bioanalytical sciences) [Seo 2020]
Names used in Methylobacillus flagellatus: ASASE [Jeong 2014, Tian 2018]; MFAS [Jeong 2014, Seo 2020]

References:
[MacKenzie 1978] MacKenzie, C.R.; McDonald, I.J.; Johnson, K.G. Glycogen metabolism in the genus Neisseria: synthesis from sucrose by amylosucrase (1978), Can. J. Microbiol., 24, 357-362.
[Pizzut-Serin 2005] Pizzut-Serin, S.; Potocki-Veronese, G.; van der Veen, B.A.; Albenne, C.; Monsan, P.; Remaud-Simeon, M. Characterisation of a novel amylosucrase from Deinococcus radiodurans (2005), FEBS Lett., 579, 1405-1410.
[Emond 2008b] Emond, S.; Andre, I.; Jaziri, K.; Potocki-Veronese, G.; Mondon, P.; Bouayadi, K.; Kharrat, H.; Monsan, P.; Remaud-Simeon, M. Combinatorial engineering to enhance thermostability of amylosucrase (2008), Protein Sci., 17, 967-976.
[Seo 2012b] Seo, D.H.; Jung, J.H.; Choi, H.C.; Cho, H.K.; Kim, H.H.; Ha, S.J.; Yoo, S.H.; Cha, J.; Park, C.S. Functional expression of amylosucrase, a glucan-synthesizing enzyme, from Arthrobacter chlorophenolicus A6 (2012), J. Microbiol. Biotechnol., 22, 1253-1257.
[Skov 2013] Skov, L.K.; Pizzut-Serin, S.; Remaud-Simeon, M.; Ernst, H.A.; Gajhede, M.; Mirza, O. The structure of amylosucrase from Deinococcus radiodurans has an unusual open active-site topology (2013), Acta Crystallogr. Sect. F, 69, 973-978.
[Jeong 2014] Jeong, J.W.; Seo, D.H.; Jung, J.H.; Park, J.H.; Baek, N.I.; Kim, M.J.; Park, C.S. Biosynthesis of glucosyl glycerol, a compatible solute, using intermolecular transglycosylation activity of amylosucrase from Methylobacillus flagellatus KT (2014), Appl. Biochem. Biotechnol., 173, 904-917.
[Kim 2014b] Kim, M.; Seo, D.; Jung, J.; Jung, D.; Joe, M.; Lim, S.; Lee, J.; Park, C. Molecular cloning and expression of amylosucrase from highly radiation-resistant Deinococcus radiopugnans (2014), Food Sci. Biotechnol., 23, 2007-2012.
[Liu 2013] Liu, M.; Li, P.; Liu, B.; Su, J.; Wang, C. Insights into the working mechanism and unfolding property of Arthrobacter chlorophenolicus amylosucrase (2013), Prog. Biochem. Biophys., 40, 565-577.
[Tian 2018] Tian, Y.; Xu, W.; Zhang, W.; Zhang, T.; Guang, C.; Mu, W. Amylosucrase as a transglucosylation tool From molecular features to bioengineering applications (2018), Biotechnol. Adv., 36, 1540-1552 .
[Seo 2020] Seo, D.H.; Yoo, S.H.; Choi, S.J.; Kim, Y.R.; Park, C.S. Versatile biotechnological applications of amylosucrase, a novel glucosyltransferase (2020), Food Sci. Biotechnol., 29, 1-16 .
[Park 2018] Park, M.O.; Chandrasekaran, M.; Yoo, S.H. Expression, purification, and characterization of a novel amylosucrase from Neisseria subflava (2018), Int. J. Biol. Macromol., 109, 160-166 .